melatonin degradation I (MetaCyc pathway; reactions matched in BKMS-react)

1. 3'-phosphoadenylylsulfate + 6-hydroxymelatonin = adenosine 3',5'-bisphosphate + melatonin 6-sulfate
   enzyme: aryl sulfotransferase (EC 2.8.2.1) [Homo sapiens SULT1A1, SULT1A2, SULT1A3, SULT1A4, SULT1B1, SULT1C2, SULT1C3, SULT1C4; Mus musculus Sult1a1, Sult1b1, Sult1c2]
   note: natural substrates
   ids: MetaCyc RXN-11058; BRENDA BS360147
2. UDP-glucuronate + N-acetylserotonin = UDP + N-acetylserotonin beta-D-glucuronide
   enzyme: glucuronosyltransferase (EC 2.4.1.17) [Homo sapiens UGT1A10, UGT1A1, UGT1A3, UGT1A4, UGT1A5, UGT1A6, UGT1A7, UGT1A8, UGT1A9, UGT2A1, UGT2A2, UGT2A3; Mus musculus Ugt1a1, Ugt1a2, Ugt1a6, Ugt1a7, Ugt1a9, Ugt2a1, Ugt2a2, Ugt2a3, Ugt2b17; Arabidopsis thaliana IPUT1]
   note: natural substrates
   ids: MetaCyc RXN-11060; BRENDA BS378150
3. melatonin + reduced [NADPH-hemoprotein reductase] + dioxygen = 6-hydroxymelatonin + oxidized [NADPH-hemoprotein reductase] + H2O
   enzyme: unspecific monooxygenase (EC 1.14.14.1) [Homo sapiens CYP1A1, CYP1A2, CYP1B1, CYP26C1, CYP2A7, CYP2A13, CYP2C8, CYP2C9, CYP2C18, CYP2C19, CYP2D7, CYP2E1; Mus musculus Cyp1a1, Cyp1a2, Cyp1b1, Cyp2c37, Cyp2c38, Cyp2c39, Cyp2c54, Cyp2c55, Cyp26c1, Cyp2a4, Cyp2a5, Cyp2a12; Arabidopsis thaliana CYP86A2, CYP86A4, CYP86A7, CYP86A8; Bacillus subtilis subsp. subtilis str. 168 cypB, cypD]
   note: natural substrates, generic, protein
   ids: MetaCyc RXN-11056
4. melatonin + reduced [NADPH-hemoprotein reductase] + dioxygen = N-acetyl-serotonin + oxidized [NADPH-hemoprotein reductase] + formaldehyde + H2O
   enzyme: unspecific monooxygenase (EC 1.14.14.1) [Homo sapiens CYP1A1, CYP1A2, CYP1B1, CYP26C1, CYP2A7, CYP2A13, CYP2C8, CYP2C9, CYP2C18, CYP2C19, CYP2D7, CYP2E1; Mus musculus Cyp1a1, Cyp1a2, Cyp1b1, Cyp2c37, Cyp2c38, Cyp2c39, Cyp2c54, Cyp2c55, Cyp26c1, Cyp2a4, Cyp2a5, Cyp2a12; Arabidopsis thaliana CYP86A2, CYP86A4, CYP86A7, CYP86A8; Bacillus subtilis subsp. subtilis str. 168 cypB, cypD]
   note: natural substrates, generic, protein
   ids: MetaCyc RXN-11057
5. N-acetyl-serotonin + 3'-phosphoadenylyl-sulfate = N-acetyl-serotonin sulfate + adenosine 3,5'-bisphosphate + H+
   enzyme: aryl sulfotransferase (EC 2.8.2.1) [Homo sapiens SULT1A1, SULT1A2, SULT1A3, SULT1A4, SULT1B1, SULT1C2, SULT1C3, SULT1C4; Mus musculus Sult1a1, Sult1b1, Sult1c2]
   note: natural substrates
   ids: MetaCyc RXN-11059
Gene names in square brackets are Swiss-Prot proteins with that EC number.